Organism: Homo sapiens

Regulation collected from pathway and interaction resources:
1. Signalling regulators without a cited paper, each activates [this gene product]: CCNT1, CCNT2, CDK9, ERCC2, ERCC3, GTF2H1, GTF2H3, GTF2H4 [Wang]
2. AR (Androgen receptor) regulates transcription of [this gene product] [HTRIdb; PMID 20610535]
3. Binding partners, no direction known: AATF [HPRD, Lit-BM-17, SPIKE; PMID 10783144]; MED19 [HINT, SPIKE; PMID 15175163, 21729782, 17145710]; MED26 [HINT, SPIKE; PMID 15175163, 21729782, 33961781, 17145710]; MED29 [HINT, SPIKE; PMID 15175163, 33961781, 17145710]; POLR1C [HINT, HuRI, IntAct; PMID 33961781, 21988832, 25416956, 32296183]; POLR2A [HINT, Wang; PMID 19240132, 27193682, 30190596, 31110295, 33707221, 33767390, 33961781, 35271311]; POLR2B [HINT, Wang; PMID 27193682, 30190596, 31110295, 33707221, 33767390, 33961781, 35271311]; POLR2C [HINT, HPRD, Lit-BM-17, Wang; PMID 12207009, 18562274, 27193682, 30190596, 31110295, 33707221, 33767390, 33961781, 35271311, 9201987, 9607318]; POLR2D [HINT, Wang; PMID 33961781, 35271311]; POLR2E [HINT, Wang; PMID 33961781, 35271311]; POLR2F [HINT, Wang; PMID 26496610, 33961781, 35271311]; POLR2G [HINT, Wang; PMID 26496610, 33961781, 35271311]; POLR2H [HINT, Wang; PMID 27193682, 30190596, 31110295, 33707221, 33767390, 33961781, 35271311]; POLR2I [HINT, Wang; PMID 33961781, 35271311]; POLR2K [HINT, Wang; PMID 27193682, 30190596, 31110295, 33707221, 33767390, 33961781, 35271311, 9201987]; POLR2L [HINT, Wang; PMID 33961781, 35271311]; SATB1 [HPRD, Lit-BM-17; PMID 12036295]

Intercellular roles and location: intracellular

Target: POLR2J
Identifier: P52435
Protein name: DNA-directed RNA polymerase II subunit RPB11-a